Reaction: 1,2-Diacyl-sn-glycerol(16:1(9Z)/16:3(6Z,9Z,12Z)) + Digalactosyl-diacylglycerol(16:1(9Z)/16:0) = 1,2-Diacyl-3-O-galactosyl-sn-glycerol(16:1(9Z)/16:0) + 1,2-Diacyl-3-O-galactosyl-sn-glycerol(16:1(9Z)/16:3(6Z,9Z,12Z))
Not balanced or not checked.
Compounds:
- 1,2-Diacyl-sn-glycerol(16:1(9Z)/16:3(6Z,9Z,12Z)) (MNXM1091522; biggM:12dgr1619Z163n4)
- Digalactosyl-diacylglycerol(16:1(9Z)/16:0) (MNXM1092839; biggM:dgdg1619Z160)
- 1,2-Diacyl-3-O-galactosyl-sn-glycerol(16:1(9Z)/16:0) (MNXM1093366; biggM:mgdg1619Z160)
- 1,2-Diacyl-3-O-galactosyl-sn-glycerol(16:1(9Z)/16:3(6Z,9Z,12Z)) (MNXM1093368; biggM:mgdg1619Z163n4)

The same reaction in each source database:
- BiGG: Digalactosyl-diacylglycerol(16:1(9Z)/16:0) + 1,2-Diacyl-sn-glycerol(16:1(9Z)/16:3(6Z,9Z,12Z)) = 1,2-Diacyl-3-O-galactosyl-sn-glycerol(16:1(9Z)/16:0) + 1,2-Diacyl-3-O-galactosyl-sn-glycerol(16:1(9Z)/16:3(6Z,9Z,12Z))

Names: Galactolipid galactosyltransferase(16:1(9Z)/16:0)

Source identifiers: BiGG GGGT_HDE_PALM_14_h
MetaNetX MNXR157663
